# RAB30
Organism: Homo sapiens
Identifier: Q15771
Protein name: Ras-related protein Rab-30

Regulation collected from pathway and interaction resources:
- AR (Androgen receptor) regulates transcription of RAB30 [HTRIdb; PMID 20610535]
- FOXP3 (Forkhead box protein P3) regulates transcription of RAB30 [HTRIdb; PMID 20554955]

Intercellular roles and location: intracellular